Reaction: S-Adenosyl-L-methionine + 7-Amino-8-oxononanoate <-> 7,8-Diaminononanoate + S-Adenosyl-4-methylthio-2-oxobutanoate (SABIO-RK)

Escherichia coli: adenosylmethionine---8-amino-7-oxononanoate transaminase (EC 2.6.1.62), bioA (P12995). Source: Biosynthesis of 7, 8-diaminopelargonic acid from 7-keto-8-aminopelargonic acid and S-adenosyl-L-methionine. The kinetics of the reaction (PMID 1092682).
  - 7-Amino-8-oxononanoate + S-Adenosyl-L-methionine => 7,8-Diaminononanoate + S-Adenosyl-4-methylthio-2-oxobutanoate; cofactor Pyridoxal phosphate; rate law Ping Pong Bi Bi; pH 8.5, 37 °C; concentration(Pyridoxal phosphate) 4e-05 M, concentration(unknown compound) 2.333e-09 katal l^-1, Vmax 4.5e-07 mol s^-1 g^-1, Km(7-Amino-8-oxononanoate) 0.001 ± 0.0003 M, concentration(S-Adenosyl-4-methylthio-2-oxobutanoate) 0.0025 M